Kinetic measurements of one enzymatic reaction
Homo sapiens: carboxylesterase (EC 3.1.1.1).
  forward direction; rate law Michaelis-Menten; pH 7.4, 37 °C; concentration(alpha-Cypermethrin) 5e-06 to 0.0001 M, Vmax 2.333e-09 ± 1.667e-10 mol s^-1 g^-1, Km(alpha-Cypermethrin) 9.22e-06 ± 3.27e-06 M, concentration(unknown compound) 0.5 mg/ml
Mus musculus: carboxylesterase (EC 3.1.1.1).
  forward direction; rate law Michaelis-Menten; pH 7.4, 37 °C; concentration(unknown compound) 0.5 mg/ml, Vmax 1.5e-09 ± 1.667e-10 mol s^-1 g^-1, concentration(alpha-Cypermethrin) 5e-06 to 0.0001 M, Km(alpha-Cypermethrin) 6.62e-06 ± 4.7e-06 M
Rattus norvegicus: carboxylesterase (EC 3.1.1.1).
  forward direction; rate law Michaelis-Menten; pH 7.4, 37 °C; concentration(alpha-Cypermethrin) 5e-06 to 0.0001 M, concentration(unknown compound) 0.5 mg/ml, Vmax 8.5e-09 ± 1.167e-09 mol s^-1 g^-1, Km(alpha-Cypermethrin) 1.316e-05 ± 6.45e-06 M

Reaction: H2O + alpha-Cypermethrin <-> alpha-R,S-Cyano-(3-phenoxyphenyl)methyl alcohol + cis-Dichlorochrysanthemic acid (SABIO-RK)